A lipid-related gene of Mus musculus (LIPID MAPS Proteome Database).

EC Number: 2.7.7.15
Catalytic Activity: CTP + phosphocholine = diphosphate + CDP- choline.
Disruption Phenotype: Female mice lacking isoform 1 have reduced fecundity due to failure in ovary maturation. Male mice lacking isoform 1 have reduced fecundity due to testicular degeneration. {ECO:0000269 PubMed:15143167}.
Function: Controls phosphatidylcholine synthesis. {ECO:0000269 PubMed:12842190, ECO:0000269 PubMed:15143167}.
Pathway: Phospholipid metabolism; phosphatidylcholine biosynthesis; phosphatidylcholine from phosphocholine: step 1/2.
Similarity: Belongs to the cytidylyltransferase family. {ECO:0000305}.
Subcellular Location: Endoplasmic reticulum {ECO:0000250}.
Tissue Specificity: Highly expressed in brain (at protein level). Expressed at lower levels in lung and gonads. {ECO:0000269 PubMed:12842190, ECO:0000269 PubMed:15143167}.
KEGG pathways: Glycerophospholipid metabolism
Reactome pathways: Synthesis of PC
GO function: choline-phosphate cytidylyltransferase activity (IEA)
GO process: ovarian follicle development (IMP); spermatogenesis (IMP)
GO component: endoplasmic reticulum (IEA)
Domains: Cytidyltransferase-like domain; Rossmann-like alpha/beta/alpha sandwich fold

Together, these records describe Pcyt1b, phosphate cytidylyltransferase 1, choline, beta isoform (Mus musculus).